A drug

Properties:
  Formula: C17H17ClO6
  Exact mass: 352.0714
  Mol weight: 352.76
  Source: Penicillium griseofulvum, Penicillium raistrickii, Penicillium nigricans

Efficacy:
  Antifungal, Mitosis inhibitor

Diseases:
  Ringworm infection

Targets:
  TUBB

Interactions:
  Drug interaction

This drug is Griseofulvin (JAN/USP/INN).
KEGG drug D00209
Also called: Gris-peg (TN); Grisactin V (TN)

Products:
  GRISEOFULVIN (Actavis Pharma), GRISEOFULVIN (Chartwell RX), GRISEOFULVIN (Cosette Pharmaceuticals), GRISEOFULVIN (Sandoz), GRISEOFULVIN (Sigmapharm Laboratories), GRISEOFULVIN MICROSIZE (Chartwell RX), GRISEOFULVIN MICROSIZE (Heritage Pharmaceuticals Inc d/b/a Avet Pharmaceuticals), GRISOFULVIN (Cipla USA), ULTRAMICROSIZE GRISEOFULVIN (Amneal Pharmaceuticals of New York LLC), ULTRAMICROSIZE GRISEOFULVIN (Ayurax), ULTRAMICROSIZE GRISEOFULVIN (Chartwell RX), ULTRAMICROSIZE GRISEOFULVIN (Chartwell RX), ULTRAMICROSIZE GRISEOFULVIN (Heritage Pharmaceuticals Inc d/b/a Avet Pharmaceuticals), ULTRAMICROSIZE GRISEOFULVIN (Sandoz), ULTRAMICROSIZE GRISEOFULVIN (Sigmapharm Laboratories)

Classification:
  Anatomical Therapeutic Chemical (ATC) classification > D DERMATOLOGICALS > D01 ANTIFUNGALS FOR DERMATOLOGICAL USE > D01A ANTIFUNGALS FOR TOPICAL USE > D01AA Antibiotics > D01AA08 Griseofulvin
  Anatomical Therapeutic Chemical (ATC) classification > D DERMATOLOGICALS > D01 ANTIFUNGALS FOR DERMATOLOGICAL USE > D01B ANTIFUNGALS FOR SYSTEMIC USE > D01BA Antifungals for systemic use > D01BA01 Griseofulvin
  USP drug classification > Antifungals > Griseofulvin
  Risk category of Japanese OTC drugs > Second-class OTC drugs > Inorganic and organic chemicals > Griseofulvin
  Antimicrobials > Antifungals > Mitosis inhibitor > Griseofulvin
  Antimicrobials abbreviations > Antifungals > Mitosis inhibitor > Griseofulvin

Comment:
  natural product
  Same as: C06686
  ATC code: D01AA08 D01BA01
  Product: D00209<US>

Cross-references:
  CAS: 126-07-8
  PubChem: 7847276
  LigandBox: D00209
  NIKKAJI: J4.418K
